RPS2P17 (Homo sapiens): relations recorded in Comparative Toxicogenomics Database

RPS2P17 is affected by chloropicrin [PMID 26352163].